RHEA:59736: L-cysteinyl-[protein] + tetradecanoyl-CoA = S-tetradecanoyl-L-cysteinyl-[protein] + CoA

Left side:
- L-cysteinyl-[protein]: GENERIC:10131; reactive part L-cysteine residue (CHEBI:29950)
- tetradecanoyl-CoA [myristoyl-CoA(4−)]: CHEBI:57385; formula C35H58N7O17P3S, charge -4; SMILES CCCCCCCCCCCCCC(=O)SCCNC(=O)CCNC(=O)[C@H](O)C(C)(C)COP(=O)([O-])OP(=O)([O-])OC[C@H]1O[C@@H](n2cnc3c(N)ncnc32)[C@H](O)[C@@H]1OP(=O)([O-])[O-]
Right side:
- S-tetradecanoyl-L-cysteinyl-[protein]: GENERIC:15433; reactive part S-tetradecanoyl-L-cysteinyl residue (CHEBI:143199)
- CoA [coenzyme A(4−)]: CHEBI:57287; formula C21H32N7O16P3S, charge -4; SMILES CC(C)(COP(=O)([O-])OP(=O)([O-])OC[C@H]1O[C@@H](n2cnc3c(N)ncnc32)[C@H](O)[C@@H]1OP(=O)([O-])[O-])[C@@H](O)C(=O)NCCC(=O)NCCS
Reaction SMILES (left to right): *N[C@@H](CS)C(*)=O.CCCCCCCCCCCCCC(=O)SCCNC(=O)CCNC(=O)[C@H](O)C(C)(C)COP(=O)([O-])OP(=O)([O-])OC[C@H]1O[C@@H](N2C=NC3=C2N=CN=C3N)[C@H](O)[C@@H]1OP(=O)([O-])[O-]>>*N[C@@H](CSC(=O)CCCCCCCCCCCCC)C(*)=O.CC(C)(COP(=O)([O-])OP(=O)([O-])OC[C@H]1O[C@@H](N2C=NC3=C2N=CN=C3N)[C@H](O)[C@@H]1OP(=O)([O-])[O-])[C@@H](O)C(=O)NCCC(=O)NCCS
Status: approved, chemically balanced.
Gene Ontology function: GO:0019705 protein-cysteine S-myristoyltransferase activity
Specific form of: L-cysteinyl-[protein] + an acyl-CoA = an S-acyl-L-cysteinyl-[protein] + CoA (RHEA:63372)

Enzymes curated in Swiss-Prot (27 proteins, 6 organisms):
- Homo sapiens (Human): ZDHHC20, Palmitoyltransferase ZDHHC20 (Q5W0Z9; physiological direction left-to-right; experimental; PMID:29326245); ZDHHC17, Palmitoyltransferase ZDHHC17 (Q8IUH5; physiological direction left-to-right; by similarity); ZDHHC15, Palmitoyltransferase ZDHHC15 (Q96MV8; physiological direction left-to-right; by similarity); ZDHHC7, Palmitoyltransferase ZDHHC7 (Q9NXF8; physiological direction left-to-right; by similarity); ZDHHC3, Palmitoyltransferase ZDHHC3 (Q9NYG2; physiological direction left-to-right; by similarity); ZDHHC2, Palmitoyltransferase ZDHHC2 (Q9UIJ5; physiological direction left-to-right; by similarity)
- Bos taurus (Bovine): ZDHHC20, Palmitoyltransferase ZDHHC20 (Q0VC89; physiological direction left-to-right; by similarity)
- Danio rerio (Zebrafish) (Brachydanio rerio): zdhhc15a, Palmitoyltransferase ZDHHC15A (A0A0R4IDP3; physiological direction left-to-right; by similarity); zdhhc17, Palmitoyltransferase ZDHHC17 (A5WVX9; physiological direction left-to-right; by similarity); zdhhc20b, Palmitoyltransferase ZDHHC20-B (E7F587; physiological direction left-to-right; by similarity); zdhhc20a, Palmitoyltransferase ZDHHC20-A (F1Q7H8; physiological direction left-to-right; by similarity); zdhhc15b, Palmitoyltransferase ZDHHC15B (F1QXD3; physiological direction left-to-right; by similarity); zdhhc3a, Palmitoyltransferase ZDHHC3-A (F1RE57; physiological direction left-to-right; curator inference; PMID:28167757); zdhhc2, Palmitoyltransferase ZDHHC2 (Q5BLG4; physiological direction left-to-right; by similarity); zdhhc7, Palmitoyltransferase ZDHHC7 (Q6DHI1; physiological direction left-to-right; curator inference; PMID:28167757)
- Mus musculus (Mouse): Zdhhc2, Palmitoyltransferase ZDHHC2 (P59267; physiological direction left-to-right; curator inference; PMID:28167757); Zdhhc20, Palmitoyltransferase ZDHHC20 (Q5Y5T1; physiological direction left-to-right; by similarity); Zdhhc17, Palmitoyltransferase ZDHHC17 (Q80TN5; physiological direction left-to-right; curator inference; PMID:28167757); Zdhhc15, Palmitoyltransferase ZDHHC15 (Q8BGJ0; physiological direction left-to-right; curator inference; PMID:28167757); Zdhhc3, Palmitoyltransferase ZDHHC3 (Q8R173; physiological direction left-to-right; curator inference; PMID:28167757); Zdhhc7, Palmitoyltransferase ZDHHC7 (Q91WU6; physiological direction left-to-right; curator inference; PMID:28167757)
- Rattus norvegicus (Rat): Zdhhc17, Palmitoyltransferase ZDHHC17 (E9PTT0; physiological direction left-to-right; by similarity); Zdhhc15, Palmitoyltransferase ZDHHC15 (Q2TGJ4; physiological direction left-to-right; by similarity); Zdhhc3, Palmitoyltransferase ZDHHC3 (Q2TGK3; physiological direction left-to-right; by similarity); Zdhhc7, Palmitoyltransferase ZDHHC7 (Q923G5; physiological direction left-to-right; by similarity); Zdhhc2, Palmitoyltransferase ZDHHC2 (Q9JKR5; physiological direction left-to-right; by similarity)
- Xenopus laevis (African clawed frog): zdhhc15, Palmitoyltransferase ZDHHC15 (Q5FWL7; physiological direction left-to-right; by similarity)

Literature: PMID:22247542
